Pathway figure: Summary of the role of SMARCB1 deficiency as a driver of the hallmarks of cancer in RTs
Paper: SMARCB1 Deficiency as a Driver of the Hallmarks of Cancer in Rhabdoid Tumours: Novel Insights into Dysregulated Energy Metabolism, Emerging Targets, and Ongoing Clinical Trials. Abdul L. Shakerdi, et al. Metabolites. 2025 May;15(5). PMC12113536, F2
Automatic matches of the figure's words to Homo sapiens gene names (unchecked): HAVCR2, CXCL10, PRF1, CLEC9A, EGFR

Caption: A summary of the role of SMARCB1 deficiency as a driver of the hallmarks of cancer in RTs. SMARCB1 loss promotes sustained proliferative signalling via upregulation of Myc, EGFR, and Aurora kinase A and facilitates evasion of growth suppressors through Rb hyperphosphorylation. Deregulated cellular energetics are marked by enhanced nucleotide synthesis and mevalonate pathway activation. It is important to note that upregulation of nucleotide synthesis has yet to be confirmed as a causal outcome of SMARCB1 deficiency. Tumour-promoting inflammation involves expression of CXCL10, PRF1, and CLEC9A, while immune evasion may be mediated through elevated IL-10, PD-L1, and HAVCR2. Non-mutational epigenetic reprogramming further supports oncogenesis and is driven by increased EZH2/PRC2 activity and histone methylation. Up arrows in figure indicate increased activity of protein or pathway. Figure created with BioRender.com
